Olfr605 (MGI:MGI:3030439)
Organism: Mus musculus
Type: Gene Ontology causal activity model

Annotated activities:
- Or52s6 acts causally upstream of or within G protein-coupled receptor signaling pathway [sequence alignment: PMID 14611657]
- Or52s6 acts causally upstream of or within sensory perception of smell [sequence alignment: PMID 14611657]
- Or52s6 has olfactory receptor activity [sequence alignment: PMID 14611657]
Other statements:
- Or52s6 (located in membrane) [sequence alignment: PMID 14611657]